Maltoporin (gene LAMB, UniProt A1AIL4, HMDBP14641); also called Maltose-inducible porin

Organism: Escherichia coli APEC O1
Specific function: Involved in the transport of maltose and maltodextrins.
Domains: LamB (PF02264)

Gene Ontology:
Cellular component: pore complex; cell outer membrane
Molecular function: maltose transporting porin activity; maltodextrin transmembrane transporter activity

References:
PMID 17293413